iUMN146_1321: Anaplerotic Reactions
Organism: Escherichia coli UM146
8 reactions and 10 genes.

reaction | equation | compartment | EC | gene rule | PMID
ICL: Isocitrate lyase | Isocitrate => Glyoxylate + Succinate | cytosol | 4.1.3.1 | UM146_20135 | -
MALS: Malate synthase | Acetyl-CoA + Glyoxylate + H2O => CoA + H+ + L-Malate | cytosol | 2.3.3.9 | UM146_20130 or UM146_01520 | -
ME1: Malic enzyme (NAD) | L-Malate + NAD+ => CO2 + NADH + Pyruvate | cytosol | 1.1.1.38, 1.1.1.39 | UM146_09635 | -
ME2: Malic enzyme (NADP) | L-Malate + NADP+ => CO2 + NADPH + Pyruvate | cytosol | 1.1.1.40 | UM146_04360 | -
PPA: Inorganic diphosphatase | H2O + Diphosphate => H+ + 2 Phosphate | cytosol | 3.6.1.1 | surE or UM146_21395 or UM146_04215 | -
PPA2: Inorganic triphosphatase | H2O + Inorganic triphosphate => H+ + Phosphate + Diphosphate | cytosol | 3.6.1.25 | UM146_04215 or surE | -
PPC: Phosphoenolpyruvate carboxylase | CO2 + H2O + Phosphoenolpyruvate => H+ + Oxaloacetate + Phosphate | cytosol | 4.1.1.31 | UM146_20035 | -
PPCK: Phosphoenolpyruvate carboxykinase | ATP + Oxaloacetate => ADP + CO2 + Phosphoenolpyruvate | cytosol | 4.1.1.49 | UM146_17070 | -

Genes: UM146_20135, UM146_09635, UM146_04360, UM146_20130, UM146_01520, surE, UM146_21395, UM146_04215, UM146_20035, UM146_17070